HTATSF1 (Homo sapiens): relations recorded in PhosphoSitePlus

HTATSF1 has its phosphorylation controlled by CSNK2A1 [PMID 20068231, 24275569, 35597237].